Category: Endoplasmic reticulum;Golgi apparatus
Organism: Homo sapiens
Source: HPA subcellular, main location

Members (8):
1. ALB, AMFR, BTG4, CLEC14A, LAMC2, LRAT, TP53I11, ZDHHC9